Coenzyme A biosynthesis in Photobacterium damsela subsp. piscicida (Pasteurella piscicida)

Class: Cofactor biosynthesis

Sub-pathway: CoA from (R)-pantothenate
Step 4 of 5: Phosphopantetheine adenylyltransferase, gene coaD, UniProt Q8VW75, EC 2.7.7.3
  (R)-4'-phosphopantetheine + ATP + H(+) = 3'-dephospho-CoA + diphosphate [RHEA:19801]
  Cofactors: Mg(2+)
  Location: Cytoplasm
  Evidence for the pathway: by sequence model
